Increase, Regenerative cell proliferation (terminal bronchiolar epithelial cells) leads to Increase, Hyperplasia (terminal bronchiolar cells)
Key event relationship 727, AOP-Wiki
Upstream event: Increase, Regenerative cell proliferation (terminal bronchiolar epithelial cells)
Downstream event: Increase, Hyperplasia (terminal bronchiolar cells)

Part of:
- Cytotoxicity leading to bronchioloalveolar adenomas and carcinomas (in mouse) (AOP 109)